Relations of Homo sapiens DBX2 in Comparative Toxicogenomics Database, through Pathway Commons

DBX2 is affected by 4,4'-sulfonyldiphenol [PMID 33476716]; arsenite(3-) [PMID 23974009]; benzo[a]pyrene [PMID 27901495]; bisphenol A [PMID 31601247]; valproic acid [PMID 29154799].